# SRD5A3
Organism: Homo sapiens

Complexes listed under this subunit:
- Dihydrotestosterone_bySRD5A3: SRD5A3 [CellChatDB, CellPhoneDB]